A genome-wide screen of bacterial mutants that enhance dauer formation in C. elegans
A genome-wide screen of bacterial mutants that enhance dauer formation in C. elegans. Amit Khanna, et al. Sci Rep. 2016;6:38764. PMC5153853, F7

Lack of bacterial cAMP inhibits the expression of DAF-7, resulting in the inhibition of DAF-3/5. This leads to the suppression of IGF-1 pathway in animals, and enhances the dauer formation and lifespan extension in DAF-16/FOXO dependent manner.

Candidate Caenorhabditis elegans genes, from OCR of the figure and alias matching: daf-11, daf-7, daf-3, daf-2, daf-16
